iYali: Phenylalanine, tyrosine and tryptophan biosynthesis
Organism: Yarrowia lipolytica
20 reactions and 13 genes.

1. 2-deoxy-D-arabino-heptulosonate 7-phosphate synthetase, EC 2.5.1.54
   D-erythrose 4-phosphate + H2O + phosphoenolpyruvate -> 7-phospho-2-dehydro-3-deoxy-D-arabino-heptonic acid + phosphate  (mitochondrion)
   Genes: YALI0B20020g or YALI0C06952g
   KEGG R01826

2. 3-deoxy-D-arabino-heptulosonate 7-phosphate synthetase, EC 2.5.1.54
   D-erythrose 4-phosphate + H2O + phosphoenolpyruvate -> 7-phospho-2-dehydro-3-deoxy-D-arabino-heptonic acid + phosphate  (cytoplasm)
   Genes: YALI0B20020g or YALI0C06952g
   Evidence: PMID 2880280
   KEGG R01826
   Note: Reaction included due to orthology and bidirectional BLAST with S. cerevisiae gene, added by getModelFromHomology

3. 3-dehydroquinate synthase, EC 1.1.1.25, 2.5.1.19, 2.7.1.71, 4.2.1.10, 4.2.3.4
   7-phospho-2-dehydro-3-deoxy-D-arabino-heptonic acid -> 3-dehydroquinate + phosphate  (cytoplasm)
   Genes: YALI0F12639g
   Evidence: PMID 6355828
   KEGG R03083
   Note: Reaction included due to orthology and bidirectional BLAST with S. cerevisiae gene, added by getModelFromHomology

4. 3-dehydroquinate dehydratase, EC 1.1.1.25, 2.5.1.19, 2.7.1.71, 4.2.1.10, 4.2.3.4
   3-dehydroquinate -> 3-dehydroshikimate + H2O  (cytoplasm)
   Genes: YALI0F12639g
   KEGG R03084
   Note: Reaction included due to orthology and bidirectional BLAST with S. cerevisiae gene, added by getModelFromHomology

5. shikimate dehydrogenase, EC 1.1.1.25, 2.5.1.19, 2.7.1.71, 4.2.1.10, 4.2.3.4
   3-dehydroshikimate + H+ + NADPH -> NADP(+) + shikimate  (cytoplasm)
   Genes: YALI0F12639g
   Evidence: PMID 6355828
   KEGG R02413
   Note: Reaction included due to orthology and bidirectional BLAST with S. cerevisiae gene, added by getModelFromHomology

6. prephenate dehydrogenase (NADP), EC 1.3.1.13
   NADP(+) + prephenate -> 3-(4-hydroxyphenyl)pyruvate + CO2 + NADPH  (cytoplasm)
   Genes: YALI0F17644g
   Evidence: PMID 2697638
   KEGG R01730
   Note: Reaction included due to orthology and bidirectional BLAST with S. cerevisiae gene, added by getModelFromHomology

7. 4-hydroxyphenylpyruvate dioxygenase, EC 1.13.11.27
   3-(4-hydroxyphenyl)pyruvate + oxygen -> homogentisate + CO2  (cytoplasm)
   Genes: YALI0B21846g
   Note: Manual curation from iYali4

8. homogentisate 1,2-dioxygenase, EC 1.13.11.5
   homogentisate + oxygen -> 4-maleyl-acetoacetate + H+  (cytoplasm)
   Note: Manual curation from iYali4

9. maleylacetoacetate isomerase, EC 5.2.1.2
   4-maleyl-acetoacetate <-> 4-fumaryl-acetoacetate  (cytoplasm)
   Note: Manual curation from iYali4

10. fumarylacetoacetase, EC 3.7.1.2
   4-fumaryl-acetoacetate + H2O -> acetoacetate + fumarate + H+  (cytoplasm)
   Note: Manual curation from iYali4

11. shikimate kinase, EC 1.1.1.25, 2.5.1.19, 2.7.1.71, 4.2.1.10, 4.2.3.4
   ATP + shikimate -> 3-phosphoshikimic acid + ADP + H+  (cytoplasm)
   Genes: YALI0F12639g
   Evidence: PMID 6355828
   KEGG R02412
   Note: Reaction included due to orthology and bidirectional BLAST with S. cerevisiae gene, added by getModelFromHomology

12. 3-phosphoshikimate 1-carboxyvinyltransferase, EC 1.1.1.25, 2.5.1.19, 2.7.1.71, 4.2.1.10, 4.2.3.4
   3-phosphoshikimic acid + phosphoenolpyruvate -> 5-O-(1-carboxyvinyl)-3-phosphoshikimic acid + phosphate  (cytoplasm)
   Genes: YALI0F12639g
   Evidence: PMID 6355828
   KEGG R03460
   Note: Reaction included due to orthology and bidirectional BLAST with S. cerevisiae gene, added by getModelFromHomology

13. chorismate synthase, EC 4.2.3.5
   5-O-(1-carboxyvinyl)-3-phosphoshikimic acid -> chorismate + phosphate  (cytoplasm)
   Genes: YALI0D17930g
   Evidence: PMID 8971708
   KEGG R01714
   Note: Reaction included due to orthology and bidirectional BLAST with S. cerevisiae gene, added by getModelFromHomology

14. anthranilate synthase, EC 4.1.3.27
   chorismate + L-glutamine -> anthranilate + H+ + L-glutamate + pyruvate  (cytoplasm)
   Genes: YALI0E14751g and YALI0D11110g
   Evidence: PMID 8001582
   KEGG R00986
   Note: Reaction included due to orthology and bidirectional BLAST with S. cerevisiae gene, added by getModelFromHomology

15. anthranilate phosphoribosyltransferase, EC 2.4.2.18
   anthranilate + PRPP -> diphosphate + N-(5-phospho-beta-D-ribosyl)anthranilate  (cytoplasm)
   Genes: YALI0D27170g
   KEGG R01073
   Note: Reaction included due to orthology and bidirectional BLAST with S. cerevisiae gene, added by getModelFromHomology

16. phosphoribosylanthranilate isomerase, EC 5.3.1.24
   N-(5-phospho-beta-D-ribosyl)anthranilate -> 1-(2-carboxyphenylamino)-1-deoxy-D-ribulose 5-phosphate  (cytoplasm)
   Genes: YALI0B07667g
   Evidence: PMID 348687
   KEGG R03509
   Note: Reaction included due to bidirectional BLAST with S. cerevisiae gene, added by getModelFromHomology

17. indole-3-glycerol-phosphate synthase, EC 4.1.1.48, 4.1.3.27
   1-(2-carboxyphenylamino)-1-deoxy-D-ribulose 5-phosphate + H+ -> 1-C-(indol-3-yl)glycerol 3-phosphate + CO2 + H2O  (cytoplasm)
   Genes: YALI0D11110g
   Evidence: PMID 6323449
   KEGG R03508
   Note: Reaction included due to orthology and bidirectional BLAST with S. cerevisiae gene, added by getModelFromHomology

18. tryptophan synthase (indoleglycerol phosphate), EC 4.2.1.20
   1-C-(indol-3-yl)glycerol 3-phosphate + L-serine -> glyceraldehyde 3-phosphate + H2O + L-tryptophan  (cytoplasm)
   Genes: YALI0F24893g
   Evidence: PMID 6342605
   Note: Reaction included due to orthology and bidirectional BLAST with S. cerevisiae gene, added by getModelFromHomology

19. chorismate mutase, EC 5.4.99.5
   chorismate -> prephenate  (cytoplasm)
   Genes: YALI0E17479g
   Evidence: PMID 3027508
   KEGG R01715
   Note: Reaction included due to orthology and bidirectional BLAST with S. cerevisiae gene, added by getModelFromHomology

20. prephenate dehydratase, EC 4.2.1.51
   H+ + prephenate -> CO2 + H2O + keto-phenylpyruvate  (cytoplasm)
   Genes: YALI0B17336g
   Evidence: PMID 7502583
   KEGG R01373
   Note: Reaction included due to orthology with S. cerevisiae gene, added by getModelFromHomology